Idua (MGI:MGI:96418)
GO-CAM causal activity model. Organism: Mus musculus.

Annotated activities:
- Idua has L-iduronidase activity [PMID 19751987]
- Idua acts causally upstream of or within negative regulation of secretion of lysosomal enzymes [PMID 16979922]
- Idua acts causally upstream of or within adult walking behavior [PMID 22580166]
- Idua acts causally upstream of or within glycosaminoglycan catabolic process (occurs in cerebral cortex; occurs in Purkinje cell) [PMID 22580166]
- Idua acts causally upstream of or within lysosome organization [PMID 19751987]
- Idua acts causally upstream of or within bone development (occurs in zygomatic bone) [PMID 19751987]
- Idua acts causally upstream of or within adult locomotory behavior [PMID 22580166]
- Idua acts causally upstream of or within glycosaminoglycan catabolic process (occurs in cerebral cortex; occurs in neuron) [PMID 22580166]
- Idua acts causally upstream of or within memory [PMID 18022143]
- Idua acts causally upstream of or within cell morphogenesis [PMID 9097952]
- Idua acts causally upstream of or within dermatan sulfate proteoglycan catabolic process [PMID 19751987]
- Idua acts causally upstream of or within positive regulation of collagen catabolic process [PMID 19834056]
- Idua acts causally upstream of or within glycosaminoglycan catabolic process (occurs in glial cell; occurs in cerebral cortex) [PMID 22580166]
- Idua acts causally upstream of or within glycosaminoglycan catabolic process [PMID 16979922]
- Idua acts causally upstream of or within bone development (occurs in limb long bone) [PMID 19751987]
- Idua acts causally upstream of or within visual learning [PMID 18022143]
- Idua acts causally upstream of or within extracellular matrix organization [PMID 25410057]
- Idua acts causally upstream of or within chemical homeostasis [PMID 9097952]
- Idua acts causally upstream of or within positive regulation of bone resorption [PMID 19834056]
- Idua acts causally upstream of or within limb morphogenesis [PMID 9097952]
- Idua acts causally upstream of or within heparin proteoglycan catabolic process [PMID 19834056]
- Idua acts causally upstream of or within negative regulation of cartilage development [PMID 19834056]
- Idua acts causally upstream of or within skeletal system morphogenesis [PMID 9097952]
- Idua acts causally upstream of or within locomotory behavior [PMID 18022143]
- Idua acts causally upstream of or within cartilage homeostasis [PMID 19834056]
Other statements:
- Idua (located in extracellular region) [PMID 16979922]